beta-D-Glc-(1->3)-6-O-succinoyl-beta-D-Glc-(1->3)-beta-D-Glc-(1->6)-beta-D-Glc-(1->6)-beta-D-Glc-(1->4)-6-O-acetyl-beta-D-Glc-(1->4)-beta-D-Glc-(1->3)-alpha-D-Gal-PP-Und (cpd47314) in ModelSEED biochemistry

formula C109H175O51P2, charge -3, mass 2363.498; SMILES C/C=C(/C)CC/C=C(/C)CC/C=C(/C)CC/C=C(/C)CC/C=C(/C)CC/C=C(/C)CC/C=C(/C)CC/C=C(/C)CC/C=C(\C)CC/C=C(\C)CC/C=C(\C)COP(=O)([O-])OP(=O)([O-])O[C@H]1O[C@H](CO)[C@H](O)[C@H](O[C@@H]2O[C@H](CO)[C@@H](O[C@@H]3O[C@H](COC(C)=O)[C@@H](O[C@@H]4O[C@H](CO[C@@H]5O[C@H](CO[C@@H]6O[C@H](CO)[C@@H](O)[C@H](O[C@@H]7O[C@H](COC(=O)CCC(=O)[O-])[C@@H](O)[C@H](O[C@@H]8O[C@H](CO)[C@@H](O)[C@H](O)[C@H]8O)[C@H]7O)[C@H]6O)[C@@H](O)[C@H](O)[C@H]5O)[C@@H](O)[C@H](O)[C@H]4O)[C@H](O)[C@H]3O)[C@H](O)[C@H]2O)[C@H]1O; InChIKey HHGBWCNAAILKJM-HODUSJLRSA-K

Synonyms: beta-D-glucosyl-(1->3)-6-O-succinoyl-beta-D-glucosyl-(1->3)-beta-D-glucosyl-(1->6)-beta-D-glucosyl-(1->6)-beta-D-glucosyl-(1->4)-6-O-acetyl-beta-D-glucosyl-(1->4)-beta-D-glucosyl-(1->3)-alpha-D-galactosyl-diphosphoundecaprenol; glucosyl-succinylglucosyl-(glucosyl)3-acetylglucosyl-glucosyl-galactosyl-diphosphoundecaprenol

MetaCyc CPD-23232

Formed in:
- UDP-glucose + 6-O-succinoyl-beta-D-Glc-(1->3)-beta-D-Glc-(1->6)-beta-D-Glc-(1->6)-beta-D-Glc-(1->4)-6-O-acetyl-beta-D-Glc-(1->4)-beta-D-Glc-(1->3)-alpha-D-Gal-PP-Und <=> UDP + H+ + beta-D-Glc-(1->3)-6-O-succinoyl-beta-D-Glc-(1->3)-beta-D-Glc-(1->6)-beta-D-Glc-(1->6)-beta-D-Glc-(1->4)-6-O-acetyl-beta-D-Glc-(1->4)-beta-D-Glc-(1->3)-alpha-D-Gal-PP-Und (rxn59018)
Consumed in:
- Phosphoenolpyruvate + beta-D-Glc-(1->3)-6-O-succinoyl-beta-D-Glc-(1->3)-beta-D-Glc-(1->6)-beta-D-Glc-(1->6)-beta-D-Glc-(1->4)-6-O-acetyl-beta-D-Glc-(1->4)-beta-D-Glc-(1->3)-alpha-D-Gal-PP-Und => Phosphate + 4,6-pyruvoyl-beta-D-Glc-(1->3)-6-O-succinoyl-beta-D-Glc-(1->3)-beta-D-Glc-(1->6)-beta-D-Glc-(1->6)-beta-D-Glc-(1->4)-6-O-acetyl-beta-D-Glc-(1->4)-beta-D-Glc-(1->3)-alpha-D-Gal-PP-Und (rxn60078)